# Diethylenetriamine pentaacetic acid and diethylenetriamine pentaacetic acid technetium (99mTc)
KEGG drug D08760
Also called: Techne DTPA (TN)

Properties:
  Component: Diethylenetriamine pentaacetic acid, Diethylenetriamine pentaacetic acid technetium (99mTc)

Efficacy:
  Diagnostic (renal disease), Radioactive agent

Classification:
  Therapeutic category of drugs in Japan > 4  Agents affecting cellular function > 43  Radioactive drugs > 430  Radioactive drugs > 4300  Radioactive drugs

Comment:
  Therapeutic category: 4300
  Product: D08760<JP>

Cross-references:
  PubChem: 96025443
